zur regulon
Escherichia coli str. K-12 substr. MG1655, Abasy Atlas

Regulator gene: b4046, DNA-binding transcriptional repressor Zur

Repressed targets (6):
- zinT (b1973), cadmium-induced cadmium binding protein: weak evidence
- znuC (b1858), Zn2+ ABC transporter - ATP binding subunit: strong evidence
- znuB (b1859), Zn2+ ABC transporter - membrane subunit: strong evidence
- znuA (b1857), Zn2+ ABC transporter - periplasmic binding protein: strong evidence
- ykgM (b0296), predicted ribosomal protein: weak evidence
- ykgO (b4506), predicted ribosomal protein: weak evidence
